Candidate Homo sapiens genes, from OCR of the figure and alias matching: SLC1A2, CTNNB1

Caption: The WNT pathway and glutamate in AD. Under physiological conditions, glutamate released from the presynaptic neuron stimulates ionotropic glutamate receptors present on the postsynaptic neuron. The resulting influx of Na+ and Ca2+ into the cell leads to depolarization and generation of an action potential. However, chronic elevation of glutamate through impairment of EAAT2 and GS causes neuronal damage and leads to AD. In AD, the downregulation of β-catenin signaling inhibits the activity of EAAT2. Chronic accumulation of glutamate (through an impaired EAAT2 function, as glutamate reuptake function) induces excitotoxicity and then, neuronal death.
Paper: Riluzole: a therapeutic strategy in Alzheimer’s disease by targeting the WNT/β-catenin pathway. Alexandre Vallée, et al. Aging (Albany NY). 2020 Feb 15;12(3):3095-3113. PMC7041777, F2
Pathway figure: WNT pathway and glutamate in AD
